Receptor: Cd74+Cxcr2
Organism: Mus musculus

Ligands in cell-cell communication lists:
Mif (Macrophage migration inhibitory factor): listed by CellChatDB v2, LIANA mouse consensus; MIF signalling; secreted signaling; PMID 29637711, 26175090